Ligand: PGD2 (made or released through AKR1C3)
Organism: Homo sapiens

Receptors in cell-cell communication lists:
1. PTGDR2 (Prostaglandin D2 receptor 2): listed by CellChatDB v2; Prostaglandin signalling; non-protein signaling
2. PTGFR (Prostaglandin F2-alpha receptor): listed by CellChatDB v2; Prostaglandin signalling; non-protein signaling; PMID 34949672, 21508345